Candidate Homo sapiens genes, from OCR of the figure and alias matching: SOD2, CAT, SIRT3, MT-CO2

Caption: Schematic representation of the therapeutic protective antioxidative effects of carnosinol against hydrogen peroxide-mediated alterations at myotube level showing that carnosinol may act through the mitochondrial PGC-1α/SIRT3 signaling pathway (black arrows), but if SIRT3 is inhibited carnosinol’s effects are not blocked (blue arrows). H2O2: hydrogen peroxide; CAT: catalase; COX2: cyclooxygenase2; PGC-1α: peroxisome proliferator-activated receptor gamma coactivator-1alpha; SIRT3: sirtuin3; SOD2: superoxide dysmutase2.
Paper: A carnosine analog with therapeutic potentials in the treatment of disorders related to oxidative stress. Rita Rezzani, et al. PLoS One. 2019;14(4):e0215170. PMC6456212, F8
Pathway figure: A carnosine analog with therapeutic potentials in the treatment of disorders related to oxidative stress
